Organism: Mus musculus

Ligands in cell-cell communication lists:
Bsg (Basigin): listed by CellTalkDB, LIANA mouse consensus; PMID 22131303
3-Hydroxybutyric acid: listed by MEBOCOST; metabolite transporter; PMID 25390740, 35729663, 23506875
Acetoacetic acid: listed by MEBOCOST; metabolite transporter; PMID 25390740, 35729663, 23506875
D-Lactic acid: listed by MEBOCOST; metabolite transporter; PMID 32144120, 22428047
L-Lactic acid: listed by MEBOCOST; metabolite transporter; PMID 32144120, 22428047
Pyruvic acid: listed by MEBOCOST; metabolite transporter; PMID 31882442

Receptor: Slc16a1
Protein name: Monocarboxylate transporter 1